Reaction: NADH (MNXM10) + Trans-3-cis-9-palmitoleoyl-[acyl-carrier protein] (MNXM5961) = Cis-hexadec-9-enoyl-[acyl-carrier protein] (n-C16:1) (MNXM89949) + NAD(+) (MNXM8)
Not balanced or not checked.
Compounds:
- NADH (MNXM10; chebi:57945), C21H27N7O14P2, charge -2, SMILES NC(=O)C1=CN([C@@H]2O[C@H](COP(=O)([O-])OP(=O)([O-])OC[C@H]3O[C@@H](N4C=NC5=C4N=CN=C5N)[C@H](O)[C@@H]3O)[C@@H](O)[C@H]2O)C=CC1
- Trans-3-cis-9-palmitoleoyl-[acyl-carrier protein] (MNXM5961; biggM:t3c9palmeACP)
- Cis-hexadec-9-enoyl-[acyl-carrier protein] (n-C16:1) (MNXM89949; biggM:hdeACP), C27H49N2O8PS*, charge -1, SMILES [*]OP(=O)([O-])OCC(C)(C)C(O)C(=O)NCCC(=O)NCCSC(=O)CCCCCCCC=CCCCCCC
- NAD(+) (MNXM8; chebi:57540), C21H26N7O14P2, charge -1, SMILES NC(=O)C1=CC=C[N+]([C@@H]2O[C@H](COP(=O)([O-])OP(=O)([O-])OC[C@H]3O[C@@H](N4C=NC5=C4N=CN=C5N)[C@H](O)[C@@H]3O)[C@@H](O)[C@H]2O)=C1

The same reaction in each source database:
- BiGG: Cis-hexadec-9-enoyl-[acyl-carrier protein] (n-C16:1) + Nicotinamide adenine dinucleotide = H+ + Nicotinamide adenine dinucleotide - reduced + Trans-3-cis-9-palmitoleoyl-[acyl-carrier protein]

Names: Enoyl-[acyl-carrier-protein] reductase (NADH) (n-C16:1); enoyl-[acyl-carrier-protein] reductase (NADH)
EC numbers: 1.3.1.9 (enoyl-[acyl-carrier-protein] reductase (NADH))
Source identifiers: BiGG EAR161x
MetaNetX MNXR97857
